Reaction: 4alpha-formyl-5alpha-cholest-8-en-3beta-ol + NADP(+) = 4alpha-hydroxymethyl-5alpha-cholest-8-en-3beta-ol + O2 + NADPH
Not balanced or not checked.
Compounds:
- 4alpha-formyl-5alpha-cholest-8-en-3beta-ol (MNXM1103809; chebi:87054), C28H46O2, charge 0, SMILES CC(C)CCC[C@@H](C)[C@H]1CC[C@H]2C3=C(CC[C@]12C)[C@@]1(C)CC[C@H](O)[C@@H](C=O)[C@@H]1CC3
- NADP(+) (MNXM5; chebi:58349), C21H25N7O17P3, charge -3, SMILES NC(=O)C1=CC=C[N+]([C@@H]2O[C@H](COP(=O)([O-])OP(=O)([O-])OC[C@H]3O[C@@H](N4C=NC5=C4N=CN=C5N)[C@H](OP(=O)([O-])[O-])[C@@H]3O)[C@@H](O)[C@H]2O)=C1
- 4alpha-hydroxymethyl-5alpha-cholest-8-en-3beta-ol (MNXM726097; chebi:87053), C28H48O2, charge 0, SMILES CC(C)CCC[C@@H](C)[C@H]1CC[C@H]2C3=C(CC[C@]12C)[C@@]1(C)CC[C@H](O)[C@@H](CO)[C@@H]1CC3
- O2 (MNXM735438; chebi:15379), O2, charge 0, SMILES O=O
- NADPH (MNXM738702; chebi:57783), C21H26N7O17P3, charge -4, SMILES NC(=O)C1=CN([C@@H]2O[C@H](COP(=O)([O-])OP(=O)([O-])OC[C@H]3O[C@@H](N4C=NC5=C4N=CN=C5N)[C@H](OP(=O)([O-])[O-])[C@@H]3O)[C@@H](O)[C@H]2O)C=CC1

The same reaction in each source database:
- ModelSEED: NADPH + O2 + 4alpha-hydroxymethyl-5alpha-cholesta-8-en-3beta-ol = NADP + 4alpha-formyl-5alpha-cholesta-8-en-3beta-ol

Names: RXN66-21-(NADP); reac_1225

Source identifiers: ModelSEED rxn31026
MetaNetX MNXR179590
